One subsystem of Salb-GEM, a genome-scale metabolic model of Streptomyces albus J1074: 1 reaction and 1 gene.
The model file names no subsystems; reactions are grouped by the subsystem or pathway that their identifiers have in BiGG, VMH, KEGG or MetaCyc, so a group may be only a fragment of its pathway.

- 2 H+ + O2 + Stearoyl-CoA (n-C18:0CoA) + 2 Ferrocytochrome b5 => 2 H2O + Oleoyl-CoA + 2 Ferricytochrome b5 in the cytoplasm. steroyl-CoA,hydrogen-donor:oxygen oxidoreductase (EC 1.14.19.1), encoded by XNR_2070. Additional reactions based on new genes from KEGG

Subsystem: Biosynthesis of unsaturated fatty acids